CD3D: innate immunity interactions
Curated in InnateDB. Organism: Homo sapiens.

IKZF1 interacts with CD3D (physical association; CD3D dna). electrophoretic mobility shift assay, peripheral blood mononuclear cell, PMID 9857074